butylparaben
Rodentia, Comparative Toxicogenomics Database, MeSH C038091

Effects on cell and tissue processes:
- butylparaben results in increased positive regulation of intracellular estrogen receptor signaling pathway, in Uterus (PMID 30192161)
